EC 6.3.5 (BRENDA)
MetaCyc pathways: 6-methylpretetramide biosynthesis; UDP-3-acetamido-2,3-dideoxy-2-(seryl)amino-alpha-D-glucuronamide biosynthesis; peptidoglycan biosynthesis II (staphylococci); peptidoglycan biosynthesis IV (Enterococcus faecium)